Reaction: alpha-L-sorbopyranose + Protein N(pi)-phospho-L-histidine = Protein histidine + L-sorbose 1-phosphate
Mass and charge balanced.
Compounds:
- alpha-L-sorbopyranose (MNXM1364097; chebi:10295), C6H12O6, charge 0, SMILES OC[C@@]1(O)OC[C@H](O)[C@@H](O)[C@@H]1O
- Protein N(pi)-phospho-L-histidine (MNXM90093; keggC:C04261), C7H9N4O5P*2, charge 0, SMILES [*]NC(=O)[C@H](CC1=CN=CN1P(=O)(O)O)NC([*])=O
- Protein histidine (MNXM3704; keggC:C00615), C7H8N4O2*2, charge 0, SMILES [*]NC(=O)[C@H](CC1=CNC=N1)NC([*])=O
- L-sorbose 1-phosphate (MNXM722989; chebi:38342), C6H13O9P, charge 0, SMILES O=C(COP(=O)(O)O)[C@@H](O)[C@H](O)[C@@H](O)CO

The same reaction in each source database:
- KEGG: Protein N(pi)-phospho-L-histidine + L-Sorbose <=> Protein histidine + Sorbose 1-phosphate
- ModelSEED: L-Sorbose + Protein N-pros-phosphohistidine = L-Sorbose 1P + Protein histidine

Names: protein-N(pi)-phosphohistidine:L-sorbose 1-phosphotransferase; Protein-N(pai)-phosphohistidine:sugar N(pai)-phosphotransferase; R04076; protein-N(pi)-phosphohistidine--L-sorbose phosphotransferase
EC numbers: 2.7.1.206 (protein-N(pi)-phosphohistidine--L-sorbose phosphotransferase); 2.7.1.69 (Transferred entry: 2.7.1.191, 2.7.1.192, 2.7.1.193, 2.7.1.194, 2.7.1.195, 2.7.1.196, 2.7.1.197, 2.7.1.198, 2.7.1.199, 2.7.1.200, 2.7.1.201, 2.7.1.202, 2.7.1.203, 2.7.1.204, 2.7.1.205, 2.7.1.206, 2.7.1.207 and 2.7.1.208)
Source identifiers: KEGG R04076, ModelSEED rxn06578
MetaNetX MNXR143524
